Organism: Clostridium acetobutylicum ATCC 824
Source: RegPrecise 3
Regulator type: RNA regulatory element
Size: 1 genes in 1 operons
Method: comparative genomics reconstruction; positions are relative to the first gene's start codon

Regulated operons:
Operon alaS
  Element: TTAGAGTGATGATGA... at -223 (score 99.1)
  alaS (CAC1678): Alanyl-tRNA synthetase (EC 6.1.1.7)

Regulon: T-box(Ala) regulon
Biological process: Amino acid metabolism
Effector: Ala-tRNA
Regulator family: RF00230
Regulog: T-box(Ala) - Clostridiaceae
